cinerubine B
Homo sapiens, Comparative Toxicogenomics Database, MeSH C000482

Cinerubine B results in decreased activity of protein:
- NR3C1 (PMID 19255438)
